MNXR111419: R07834

Reaction: rhodopin = Rhodopinal
Not balanced or not checked.
Compounds:
- rhodopin (MNXM1338; chebi:35331), C40H58O, charge 0, SMILES CC(C)=CCC/C(C)=C/C=C/C(C)=C/C=C/C(C)=C/C=C/C=C(C)/C=C/C=C(C)/C=C/C=C(\C)CCCC(C)(C)O
- Rhodopinal (MNXM7744; chebi:80411), C40H56O2, charge 0, SMILES CC(C)=CCC/C(C)=C/C=C/C(C)=C/C=C/C(C)=C/C=C/C=C(C=O)\C=C\C=C(C)\C=C\C=C(/C)CCCC(C)(C)O

The same reaction in each source database:
- KEGG R07834: 1-Hydroxy-1,2-dihydrolycopene <=> Rhodopinal
- ModelSEED rxn07625 (R07834): Rhodopin = Rhodopinal
